Category: Marie Unna congenital hypotrichosis
Organism: Homo sapiens
Source: DisGeNet, disease

Members (2):
- EPS8L3, HR